N-caffeoyltyramine
organism not stated, Comparative Toxicogenomics Database, MeSH C481438

N-caffeoyltyramine results in decreased activity of protein:
- PTGS1, PTGS2 (PMID 17319684)
